Pathway figure: gp130 receptor ligands as potential therapeutic targets for obesity
Paper: gp130 receptor ligands as potential therapeutic targets for obesity. Mark A. Febbraio. J Clin Invest. 2007 Apr 2;117(4):841-849. PMC1838942, Figure 1
Candidate Homo sapiens genes, from OCR of the figure and alias matching: JAK1, IRS2, LAT2, JAK2, IRS1, PIK3R6, TYK2, IRS4, FOS, SOCS3, JAK3, CISH, PIK3CD, PIK3CA, PIK3CG, TYR, STAT3, IL6, MAPK3, PTPN11, PIK3R4, PIK3R5, PIK3CB, MAPK1, PIK3R3

Caption: (A) Leptin binds its homodimeric receptor LRb, which results in autophosphorylation and activation of JAK, subsequently activating the insulin receptor substrate/PI3K (IRS/PI3K) signalling pathway. JAK activation also results in the phosphorylation of LRb at Tyr985 and Tyr1138. The phosphorylation of Tyr1138 mediates the recruitment, phosphorylation, and activation of the transcription factor STAT3, resulting in the transcription of SOCS3 and other STAT3-dependent genes in the nucleus. SOCS3 inhibits leptin signaling via binding to SHP-2 bound to the LRb, recruiting ubiquitin transferases to the SOCS3 box domain at Tyr985; and binding JAK. (B) Signaling through gp130Rβ is similar to that through LRb. In the case of IL-6 signaling, IL-6 binds to the IL-6Rα/gp130Rβ homodimer, which results in JAK/STAT, insulin receptor substrate/PI3K, and ERK signaling. Importantly, however, there are 4 tyrosine phosphorylation sites (at residues 767, 814, 905, and 915) distal to the SHP-2 domain bound at Tyr759. As with the LRb, SOCS3 can inhibit JAK signaling on gp130Rβ. It is not clear why gp130R ligands may overcome SOCS3 inhibition, but it may be due to the 4 additional STAT3 binding sites, since truncation of gp130R to remove these sites does not allow ligand-mediated STAT3 phosphorylation in mice in vivo ().
